acetylaszonalenin biosynthetic gene cluster (FunBGCs FBGC00341)

Organism: Aspergillus fischeri NRRL 181
Core enzymes: NRPS, PT (DMATS)

Genes, in cluster order
- anaPS (NFIA_055290; XP_001258077.1): nonribosomal peptide synthetase AnaPS
- anaPT (NFIA_055300; XP_001258078.1): DMATS-type prenyltransferase AnaPT
- anaAT (NFIA_055310; XP_001258079.1): acetyltransferase AnaAT

References: PMID 19001367, doi:10.1074/jbc.M807606200